Reaction: Succinyl-YVAD + 4-nitroaniline = Succinyl-YVAD-p-nitroanilide + H2O
Not balanced or not checked.
Compounds:
- Succinyl-YVAD (MNXM165167; sabiorkM:26841)
- 4-nitroaniline (MNXM2087; chebi:17064), C6H6N2O2, charge 0, SMILES NC1=CC=C([N+](=O)[O-])C=C1
- Succinyl-YVAD-p-nitroanilide (MNXM169171; sabiorkM:26842)
- H2O (WATER; mnx:WATER), H2O, charge 0, SMILES [H]O[H]

The same reaction in each source database:
- SABIO-RK: H2O + Succinyl-YVAD-p-nitroanilide = 4-Nitroaniline + Succinyl-YVAD

Names: caspase-1; caspase-4
EC numbers: 3.4.22.36 (caspase-1); 3.4.22.57 (caspase-4)
Source identifiers: SABIO-RK 11685
MetaNetX MNXR130709
